PFN1P1 (Homo sapiens): relations recorded in Comparative Toxicogenomics Database

PFN1P1 is affected by aristolochic acid A [PMID 33212167].